Pathway: pentose phosphate pathway
Organism: Mycosarcoma maydis (Corn smut fungus) (Ustilago maydis)

Class: Carbohydrate degradation

Sub-pathway: D-ribose 5-phosphate from D-ribulose 5-phosphate (non-oxidative stage)
Step 1 of 1: Ribose-5-phosphate isomerase, gene RKI1, UniProt Q4P6V4, EC 5.3.1.6
  aldehydo-D-ribose 5-phosphate = D-ribulose 5-phosphate [RHEA:14657]
  Location: Cytoplasm
